ikzf1 (ZFIN:ZDB-GENE-980526-304)
GO-CAM causal activity model. Organism: Danio rerio.

Annotated activities:
- ikzf1 acts causally upstream of or within T cell differentiation in thymus [mutant phenotype: PMID 16888008]
- ikzf1 acts causally upstream of or within B cell differentiation [mutant phenotype: PMID 16888008]